Organism: Pseudomonas aeruginosa (strain LESB58)

Sub-pathway: L-histidine from 5-phospho-alpha-D-ribose 1-diphosphate
Step 1 of 9: ATP phosphoribosyltransferase, gene hisG (PLES_48281), UniProt B7UZY8, EC 2.4.2.17
  1-(5-phospho-beta-D-ribosyl)-ATP + diphosphate = 5-phospho-alpha-D-ribose 1-diphosphate + ATP [RHEA:18473]
  Location: Cytoplasm
  Function: Catalyzes the condensation of ATP and 5-phosphoribose 1-diphosphate to form N'-(5'-phosphoribosyl)-ATP (PR-ATP). Has a crucial role in the pathway because the rate of histidine biosynthesis seems to be controlled primarily by regulation of HisG enzymatic activity.
  Evidence for the pathway: by sequence model
Step 1 of 9: ATP phosphoribosyltransferase regulatory subunit, gene hisZ (PLES_53251), UniProt B7V202
  Location: Cytoplasm
  Function: Required for the first step of histidine biosynthesis. May allow the feedback regulation of ATP phosphoribosyltransferase activity by histidine.
  Evidence for the pathway: by sequence model
Step 2 of 9: Phosphoribosyl-ATP pyrophosphatase, gene hisE (PLES_54571), UniProt B7V3G0, EC 3.6.1.31
  1-(5-phospho-beta-D-ribosyl)-ATP + H2O = 1-(5-phospho-beta-D-ribosyl)-5'-AMP + diphosphate + H(+) [RHEA:22828]
  Location: Cytoplasm
  Evidence for the pathway: by sequence model
Step 3 of 9: Phosphoribosyl-AMP cyclohydrolase, gene hisI (PLES_54561), UniProt B7V3F9, EC 3.5.4.19
  1-(5-phospho-beta-D-ribosyl)-5'-AMP + H2O = 1-(5-phospho-beta-D-ribosyl)-5-[(5-phospho-beta-D-ribosylamino)methylideneamino]imidazole-4-carboxamide [RHEA:20049]
  Cofactors: Mg(2+), Zn(2+)
  Location: Cytoplasm
  Function: Catalyzes the hydrolysis of the adenine ring of phosphoribosyl-AMP.
  Evidence for the pathway: by sequence model
Step 4 of 9: 1-(5-phosphoribosyl)-5-[(5-phosphoribosylamino)methylideneamino] imidazole-4-carboxamide isomerase, gene hisA (PLES_55311), UniProt B7V3N4, EC 5.3.1.16
  1-(5-phospho-beta-D-ribosyl)-5-[(5-phospho-beta-D-ribosylamino)methylideneamino]imidazole-4-carboxamide = 5-[(5-phospho-1-deoxy-D-ribulos-1-ylimino)methylamino]-1-(5-phospho-beta-D-ribosyl)imidazole-4-carboxamide [RHEA:15469]
  Location: Cytoplasm
  Evidence for the pathway: by sequence model
Step 5 of 9: Imidazole glycerol phosphate synthase subunit HisF, gene hisF (PLES_55301), UniProt B7V3N3, EC 4.3.2.10
  5-[(5-phospho-1-deoxy-D-ribulos-1-ylimino)methylamino]-1-(5-phospho-beta-D-ribosyl)imidazole-4-carboxamide + L-glutamine = D-erythro-1-(imidazol-4-yl)glycerol 3-phosphate + 5-amino-1-(5-phospho-beta-D-ribosyl)imidazole-4-carboxamide + L-glutamate + H(+) [RHEA:24793]
  Location: Cytoplasm
  Function: IGPS catalyzes the conversion of PRFAR and glutamine to IGP, AICAR and glutamate. The HisF subunit catalyzes the cyclization activity that produces IGP and AICAR from PRFAR using the ammonia provided by the HisH subunit.
  Evidence for the pathway: by sequence model
Step 6 of 9: Imidazoleglycerol-phosphate dehydratase, gene hisB (PLES_55341), UniProt B7V3N7, EC 4.2.1.19
  D-erythro-1-(imidazol-4-yl)glycerol 3-phosphate = 3-(imidazol-4-yl)-2-oxopropyl phosphate + H2O [RHEA:11040]
  Location: Cytoplasm
  Evidence for the pathway: by sequence model

Pathway: L-histidine biosynthesis (amino-acid biosynthesis) in Pseudomonas aeruginosa (strain LESB58).
